Pathway figure: Interferon (IFN) signaling via the JAK–STAT pathway
Paper: Interferons and viruses: an evolutionary arms race of molecular interactions. Hans-Heinrich Hoffmann, et al. Trends Immunol. ;36(3):124-138. PMC4384471, Figure 2
Automatic matches of the figure's words to Homo sapiens gene names (unchecked): IFNGR1, IFNAR1, IFNAR2, IFNLR1, IFNGR2, TYK2, JAK2, JAK1

Caption: Interferon (IFN) signaling via the JAK–STAT pathway. Once type I or III IFNs engage their cognate receptors at the cell surface, individual receptor chains are brought into close proximity. As a result, intracellular receptor-associated tyrosine kinases of the Janus kinase (JAK) family of proteins are juxtaposed and become activated. Activated JAK proteins subsequently phosphorylate (P) members of the signal transducer and activator of transcription (STAT) family of proteins, ultimately leading to the transcriptional activation of IFN-stimulated genes (ISGs). Inasmuch as is currently known, after receptor engagement, type I and III IFNs signal through the same pathway: activation of the two JAK proteins, JAK1 and TYK2, results in the phosphorylation of conserved tyrosine residues on STAT1 and STAT2, followed by formation of a heterotrimeric complex with IFN-regulatory factor 9 (IRF9). This complex, referred to as IFN-stimulated gene factor 3 (ISGF3), translocates to the nucleus and binds to a DNA sequence known as the IFN-stimulated response element (ISRE) in the promoters of ISGs. As a result, hundreds of ISGs are transcriptionally regulated. In addition to stimulating transcription of numerous genes, IFN signaling also leads to the transcriptional repression of a variety of genes; however, the underlying mechanisms and outcomes are comparatively underexplored (reviewed in []). Abbreviations: GAF, γ-interferon activation factor; GAS, γ-interferon activation site.
